Mitophagy and DNA Damage Signaling in Human Aging
Mitophagy and DNA Damage Signaling in Human Aging. Mansi Babbar, et al. Mech Ageing Dev. ;186:111207-111207. PMC7047626, F4

Compromised DNA repair downregulates mitophagy in aging-related disorders such as Ataxia telangiectasia, Werner syndrome, Cockayne syndrome, and Alzheimer’s disease. When DNA breaks occur, the DNA break sensor PARP1 detects break sites and initiates DNA repair signaling through generation of PAR, a process called PARylation, which consumes NAD+. A decrease in NAD+ and an increase upon DNA damage, nuclear SIRT1 can be activated to facilitate DNA repair. After lethal levels of nuclear DNA damage, SIRT1 is inhibited by the DNA damage response, leading to p53 acetylation and cell death. Loss of SIRT1 activity decreases the stimulation of mitophagy through peroxisome proliferator-activated receptor-γ co-activator 1α (PGC1α)- and AMP-activated kinase (AMPK)-dependent pathways. SIRT1 regulates mitochondrial biogenesis and mitophagy through deacetylation of PGC1α, and it also interacts with AMPK to regulate mitophagy. In response to DNA damage, ATM is auto phosphorylated within an MRN multiprotein complex that binds DSBs. Activated ATM initiates a pathway that results in activation of AMPK and activates the mTORC1 inhibitor protein tuberous sclerosis complex 2 (TSC2), thereby further activating autophagy. AMPK also positively regulates PGC1α activity, which stimulates mitochondrial biogenesis. AMPK phosphorylates and activates p53, which propagates pro-apoptotic signals. p53 also has been well characterized in the response to genotoxic stimuli, in which it transcriptionally activates pro-apoptotic proteins such as BAX and p21 while simultaneously inhibiting the ULK1-containing autophagy-initiating complex. In addition, p53 activation may lead to decreased expression of parkin and decreased activation of parkin–PINK1-mediated mitophagy. Damaged DNAfrom nuclear or cytoplasm release into the cytosol. Aberrant localization of DNA in the cytosol activates the cGAS-cGAMP-STING pathway, leading to enhanced inflammatory gene expression. Activation of the cGAS-cGAMP-STING pathway may stimulate autophagy/mitophagy via a cGAS/beclin-1 interaction–dependent mechanism. The cGAS-cGAMP-STING pathway also promotes autophagy/mitophagy by TBK1-dependent phosphorylation and activation of receptors OPTN and p62 (SQSTM). PINK/Parkin-induced mitophagy inhibits cGAS-cGAMP-STING signaling and innate immunity by mitophagy-mediated mtDNAclearance.

Text mining of the figure suggests these Homo sapiens genes: GRP, ATM, PARP1, WRN, SIRT1, TSC2, TBK1, CGAS, MTOR, PINK1
Text mining of the figure suggests these Mus musculus genes: Grp, Atm, Parp1, Wrn, Sirt1, pk, Tsc2, Tbk1, Cgas, Mtor, Pink1
